Trioxsalen Drug Metabolism (SMP0130737, PW132405)

Organism: Homo sapiens
Category: Metabolite Pathway / Metabolic

Proteins
Solute carrier organic anion transporter family member 1B1 (SLCO1B1, Q9Y6L6)

Compounds and other labels in the diagram
Liver; Trioxsalen

Summary
Trioxsalen is a drug that is not metabolized by the human body as determined by current research and biotransformer analysis. Trioxsalen passes through the liver and is then excreted from the body mainly through the kidney.

References
PMID 29126136, PMID 10358072, PMID 10601278, PMID 10644574